Reaction: H(+) (MNXM1) + chloride (MNXM735978) + 2,3,4,5,6-pentachlorocyclohexanol (MNXM819083) = beta-hexachlorocyclohexane (MNXM738884) + H2O (WATER)
Mass and charge balanced.

The same reaction in each source database:
- MetaCyc: beta-hexachlorocyclohexane + H2O => 2,3,4,5,6-pentachlorocyclohexanol + chloride + H+

Names: haloalkane dehalogenase
EC numbers: 3.8.1.5 (haloalkane dehalogenase)
Source identifiers: MetaCyc RXN-19740
MetaNetX MNXR164441
